Conserved Wnt pathway branches and components
Wnt Signaling in Vertebrate Axis Specification. Hiroki Hikasa, et al. Cold Spring Harb Perspect Biol. 2013 Jan;5(1):a007955. PMC3579404, F1

Conserved Wnt pathway branches and components. In the absence of Wnt signals, glycogen synthase kinase 3 (GSK3) binds Axin and APC to form the β-catenin destruction complex. Some Wnt proteins, such as Wnt8 and Wnt3a, stimulate Frizzled and LRP5/6 receptors to inhibit GSK3 activity and stabilize β-catenin (β-cat). Stabilized β-cat forms a complex with T-cell factors (e.g., TCF1/LEF1) to activate target genes. Moreover, GSK3 inhibition leads to target gene derepression by promoting TCF3 phosphorylation by homeodomain-interacting protein kinase 2 (HIPK2) through an unknown mechanism, for which β-catenin is required as a scaffold. This phosphorylation results in TCF3 removal from target promoters and gene activation. Other Wnt proteins, such as Wnt5a and Wnt11, use distinct receptors such as ROR2 and RYK, in addition to Frizzled, to control the the cytoskeletal organization through core planar cell polarity (PCP) proteins, small GTPases (Rho/Rac/Cdc42), and c-Jun amino-terminal kinase (JNK).

Text mining of the figure suggests these Homo sapiens genes: LRP6, LRP5, ROR2, RYK, APC, HIPK2, CDC42, RHO, TCF3, LEF1
